Regulated entity: CDP-diacylglycerol(2-)
Type: small molecule
Organism: Homo sapiens
Identifier: CHEBI:58332

Curated causal relations that act on it:
1. CDS1 (Phosphatidate cytidylyltransferase 1) up-regulates CDP-diacylglycerol(2-) (small molecule) by chemical modification.
  Evidence (PMID 25375833; Homo sapiens): CDP-diacylglycerol synthases (CDS) are critical enzymes that catalyze the formation of CDP-diacylglycerol (CDP-DAG) from phosphatidic acid (PA).
2. CDS2 (Phosphatidate cytidylyltransferase 2) up-regulates CDP-diacylglycerol(2-) (small molecule) by chemical modification.
  Evidence (PMID 25375833; Homo sapiens): CDP-diacylglycerol synthases (CDS) are critical enzymes that catalyze the formation of CDP-diacylglycerol (CDP-DAG) from phosphatidic acid (PA).
3. phosphatidic acid (small molecule) up-regulates the quantity of CDP-diacylglycerol(2-) (small molecule) as its precursor.
  Evidence (PMID 25375833; Homo sapiens): CDP-diacylglycerol synthases (CDS) are critical enzymes that catalyze the formation of CDP-diacylglycerol (CDP-DAG) from phosphatidic acid (PA).